COPI-dependent Golgi-to-ER retrograde traffic

Organism: Homo sapiens
Source: Reactome R-HSA-6811434; GO: retrograde vesicle-mediated transport, Golgi to endoplasmic reticulum (GO:0006890)

Part of: Golgi-to-ER retrograde transport

Retrograde traffic from the cis-Golgi to the ERGIC or the ER is mediated in part by microtubule-directed COPI-coated vesicles (Letourneur et al, 1994; Shima et al, 1999; Spang et al, 1998; reviewed in Lord et al, 2013; Spang et al, 2013). These assemble at the cis side of the Golgi in a GBF-dependent fashion and are tethered at the ER by the ER-specific SNAREs and by the conserved NRZ multisubunit tethering complex, known as DSL in yeast (reviewed in Tagaya et al, 2014; Hong and Lev, 2014). Typical cargo of these retrograde vesicles includes 'escaped' ER chaperone proteins, which are recycled back to the ER for reuse by virtue of their interaction with the Golgi localized KDEL receptors (reviewed in Capitani and Sallese, 2009; Cancino et al, 2013).
PMID: 9813082, 10469566, 23732476, 23873287, 8001155, 25364732, 24119662, 23378591, 19854180

Steps in order:

1. RAB:GTP recruits GBF1 to the Golgi membrane
In its GTP-bound active state, RAB1 recruits the ARF GEF GBF1 to the Golgi (Monetta et al, 2007). GBF is the only ARF activator required for the formation of COPI coats, and therefore it has roles in the anterograde ERGIC-to-cis-Golgi as well as in COPI-mediated retrograd transport within the Golgi and back to the ERGIC and ER (Kawamoto et al, 2002; Szul et al, 2005; Zhao et al, 2006; Szul et al, 2007; reviewed in Szul and Sztul, 2011). GBR1 activates ARF1, 2, 3 and 5 which play overlapping roles in the secretory pathway (Volpicelli-Daley et al, 2005; Chun et al, 2008; reviewed in D'Souza-Schorey and Chavrier, 2006).
Reaction: RAB1:GTP [Golgi membrane] + GBF1(1-1860) [cytosol] → RAB1:GTP:GBF1 [Golgi membrane]
Where:
  RAB1:GTP = complex of GTP, RAB1
  RAB1 = any of RAB1B, RAB1A
  RAB1:GTP:GBF1 = complex of RAB1:GTP, GBF1(1-1859)
PMID: 16926190, 16030262, 22013193, 12047556, 17956946, 15813748, 18524849, 16633337, 17429068
Followed by: step 2

2. GBF1 recruits ARF:GDP to the Golgi
GBF1 recruits inactive ARF:GDP complexes to the Golgi (Monetta et al, 2007). There are 5 known ARFs in the human cell. Class I members ARF1 and ARF 3 are expressed at high levels and broadly distributed through the secretory system, while Class II members ARF4 and 5 are expressed at lower levels. ARF6, the single Class III ARF, appears to function more specifically in endocytosis and actin dynamics (Chun et al, 2008; reviewed in D'Souza-Schorey and Chavrier, 2006; Szul and Sztul, 2011). GBF1 has been shown to activate ARF1, 4, and 5, but not ARF3, while single and pairwise knockdown of ARF1, 3, 4 and 5 suggests that no single ARF is responsible for any given step in the secretory pathway (Manolea et al, 2010; Volpicelli-Daley et al, 2005).
Reaction: ARF:GDP [cytosol] + RAB1:GTP:GBF1 [Golgi membrane] → RAB1:GTP:GBF1:ARF:GDP [Golgi membrane]
Where:
  ARF:GDP = complex of GDP, ARFs
  ARFs = any of ARF4 {N-myristoylglycine at 2}, ARF5, Arf1, ARF3
  RAB1:GTP:GBF1:ARF:GDP = complex of ARF:GDP, RAB1:GTP:GBF1
PMID: 16030262, 22013193, 20357002, 18524849, 16633337, 17429068
Followed by: step 3

3. GBF1 stimulates nucleotide exchange on ARF
GBF1 facilitates the exchange of GDP for GTP, activating ARF (Niu et al, 2005; Szul et al, 2005; Szul et al, 2007; Kawamoto et al, 2002; reviewed in Szul and Sztul, 2011).
Reaction: GTP [cytosol] + RAB1:GTP:GBF1:ARF:GDP [Golgi membrane] → RAB1:GTP:GBF1:ARF:GTP [Golgi membrane] + GDP [cytosol]
Enzyme or catalyst: RAB1:GTP:GBF1:ARF:GDP [Golgi membrane], guanyl-nucleotide exchange factor activity (active unit: ARFs)
Where:
  RAB1:GTP:GBF1:ARF:GTP = complex of ARF:GTP, RAB1:GTP:GBF1
  ARF:GTP = complex of GTP, ARFs
PMID: 22013193, 12047556, 17956946, 15616190, 15813748
Followed by: step 4

4. Active ARF recruits coatomer to the Golgi
Activation of ARF is tightly correlated to recruitment of the COPI coat (Donaldson et al, 1991; Serafini et al, 1991; Donaldson et el, 1992; Palmer et al, 1993; reveiwed in Szul and Sztul, 2011). Studies in yeast and in mammalian cells support a direct interaction between the GTPase and components of the COPI coat (Zhao et al, 1997; Zhao et al, 1999; Zhao et al, 2006; Eugster et al, 2000; Sun et al, 2007; Yu et al, 2012; Harter and Wieland, 1998; Bethune et al, 2006; reviewed in Popoff et al, 2011). The COPI coat consists of 7 subunits arranged in 2 subcomplexes. The inner coat is made up of a tetrameric complex consisting of the beta, gamma, zeta and delta COPI subunits, while the outer coat is a trimer consisting of the alpha, beta prime and epsilon subunits (Eugster et al, 2000; Waters et al, 1991). Both of the zeta and gamma subunits have 2 isoforms with different subcellular locations, suggesting that different COPI coats may mediate different steps of the secretory pathway (Moelleken et al, 2007). Unlike the case for COPII or clathrin coats, all components of the COPI coat are recruited simultaneously as a preformed heptameric complex (Hara-Kuge et al, 1994).
Reaction: RAB1:GTP:GBF1:ARF:GTP [Golgi membrane] + coatomer [cytosol] → RAB1:GTP:GBF1:ARF:GTP:coatomer [Golgi membrane]
Where:
  coatomer = complex of tetrameric coatomer complex, trimeric coatomer complex
  tetrameric coatomer complex = complex of COPB1, COPZ1,2, ARCN1, COPG1,2
  COPZ1,2 = any of COPZ2, COPZ1
  COPG1,2 = any of COPG2, COPG1
  trimeric coatomer complex = complex of COPA, COPB2, COPE
  RAB1:GTP:GBF1:ARF:GTP:coatomer = complex of RAB1:GTP:GBF1:ARF:GTP, coatomer
PMID: 17360540, 10318838, 8132710, 16940185, 8505331, 10921873, 1680566, 17451557, 16926190, 22304919, 9751720, 1957170, 22013193, 21844168, 1631136, 1898986, 9114004
Followed by: step 5

5. ARFGAP, cargo, vSNARES and p24 proteins bind COPI vesicles at Golgi
Binding and polymerization of coatomer is coordinated with the incorporation of cargo proteins and Golgi-targeting snares, as well as with recruitment of ARFGAP proteins (Letourneur et al, 1994; Nagahama et al,1996; Bremser et al, 1999).
Typical cargo for COPI-mediated retrograde traffic includes the KDEL receptors, which bind and recycle ER-resident proteins, as well as other cycling proteins such as SURF4 that interacts with p24 proteins and contributes to Golgi maintenance (Cosson and Letourner, 1994; Ben-Tekaya et al, 2005; Majoul et al, 2001; Orci et al, 1997, Bremser et al, 1999; Presley et al, 1997; Mitrovic et al, 2008; reviewed in Beck et al, 2009).
Other protein components of the COPI vesicle include the p24 family of proteins, which serve diverse roles in the early secretory pathway (reviewed in Schuiki and Volchuk, 2012). Oligomeric p24 proteins interact with ADP-bound ARF and components of the COPI coat, contributing to coatomer recruitment and oligomerization (Gommel et al, 2001; Majoul et al, 2001; Bethune et al, 2006; Harter and Wieland, 1998; Langer et al, 2008; Reinhard et al, 1999). p24 proteins also act as cargo receptors for various proteins destined for packaging in COPI vesicles; these include GPI-anchored transmembrane proteins, WNT ligands and some G-protein coupled receptors, among others (Takida et al, 2008; Bonnon et al, 2010; Luo et al, 2011; Beuchling et al, 2011; Wang and Kazanietz, 2002; reviewed in Schuiki and Volchuk, 2012). p24 proteins also contribute to COPI coat disassembly by restricting ARF GTPase activity until cargo has been loaded (Goldberg, 2000; Lanoix et al, 2001).
ARFGAPs are recruited to the budding vesicle through direct interaction with active ARF, the cytoplasmic tails of cargo proteins and with components of the COPI coat (Goldberg, 2000; Majoul et al, 2001; Aoe et al, 1997; Kliouchnikov et al, 2009; Luo et al, 2009). Stimulation of ARF GTPase activity is coordinated with cargo recruitment to ensure that only cargo-loaded vesicles are produced (Goldberg, 2000; Luo et al, 2009).
Mammalian cells have 3 ARFGAPs that appear to be involved in COPI-mediated traffic, ARFGAP1,2 and 3 (Frigerio et al, 2007; Liu et al, 2001; Kahn et al, 2008). ARFGAP1 has a ALPS domain that recognizes membrane curvature and that is required for the GTPase stimulating activity of the protein, suggesting a mechanism for coordinating ARF1-mediated GTP hydrolysis with vesicle formation (Bigay et al, 2003; Mesmin et al, 2007). ARFGAP 2 and 3 do not contain this motif, and their activity is dependent upon interaction with coatomer (Weimar et al 2008; Kliouchnikov et al, 2009; Luo et al, 2009).
Reaction: RAB1:GTP:GBF1:ARF:GTP:coatomer [Golgi membrane] + Golgi-to-ER cargo [Golgi membrane] + SEC22B [Golgi membrane] + p24 dimers [Golgi membrane] + ARFGAP1,2,3 [cytosol] → RAB1:GTP:GBF1:ARF:GTP:coatomer:p24 dimers:ARFGAPs:SEC22B:cargo [Golgi membrane]
Where:
  Golgi-to-ER cargo = any of SURF4:p24 complex, KDELR1, KDELR2, KDELR3
  SURF4:p24 complex = complex of TMED10 dimer, TMED2 dimer, SURF4(2-269), TMED9 dimer
  TMED10 dimer = complex of 2 TMED10
  TMED2 dimer = complex of 2 TMED2
  TMED9 dimer = complex of 2 TMED9
  p24 dimers = any of TMED10 dimer, TMED2 dimer, TMED3 dimer, TMED7 dimer, TMED9 dimer
  TMED3 dimer = complex of 2 TMED3
  TMED7 dimer = complex of 2 TMED7
  ARFGAP1,2,3 = any of ARFGAP2, ARFGAP1, ARFGAP3
  RAB1:GTP:GBF1:ARF:GTP:coatomer:p24 dimers:ARFGAPs:SEC22B:cargo = complex of RAB1:GTP:GBF1:ARF:GTP:coatomer, Golgi-to-ER cargo, SEC22B, p24 dimers, ARFGAP1,2,3
PMID: 9990005, 15632110, 17927562, 20427317, 16940185, 14654841, 11726511, 21219331, 10761932, 19015319, 11748249, 9288971, 9751720, 19109418, 10052452, 18809720, 22094269, 8001155, 17760859, 11689559, 18182008, 25436559, 17253781, 8128252, 9244307, 19631211, 11172815, 9405360, 11703931, 18287528
Followed by: step 6

6. ARFGAPs stimulate ARF GTPase activity at the Golgi membrane
The ARFGAP proteins stimulates ARF GTPase activity, promoting the release of the nascent COPI vesicle from the membrane and release of ARF:ADP (Tanigawa et al, 1993; reviewed in Beck et al, 2009; East and Kahn, 2011). Although this reaction shows their dissociation, it is not clear whether ARFGAPs persist on the COPI vesicle after GTP hydrolysis, nor is it known when GBF is released from the nascent COPI vesicle.
Reaction: RAB1:GTP:GBF1:ARF:GTP:coatomer:p24 dimers:ARFGAPs:SEC22B:cargo [Golgi membrane] → GBF1(1-1860) [cytosol] + ARF:GDP [cytosol] + ARFGAP1,2,3 [cytosol] + RAB1:GTP:coatomer:p24 dimers:SEC22B:cargo [transport vesicle]
Enzyme or catalyst: RAB1:GTP:GBF1:ARF:GTP:coatomer:p24 dimers:ARFGAPs:SEC22B:cargo [Golgi membrane], guanyl-nucleotide exchange factor activity (active unit: ARFs)
Where:
  RAB1:GTP:coatomer:p24 dimers:SEC22B:cargo = complex of Golgi-to-ER cargo, RAB1:GTP, coatomer, SEC22B, p24 dimers
PMID: 8253837, 20637885, 19631211
Followed by: step 7

7. Retrograde COPI vesicles bind kinesin and microtubules
COPI-mediated retrograde traffic is dependent on microtubules and the plus-end motor kinsesin. Although it is not shown in this reaction, vesicle translocation along the microtubules by kinesin depends on ATP hydrolysis (Lippincott-Scwartz et al, 1995; Stauber et al, 2006; Tomas et al, 2010)
Reaction: Kinesins:microtubule [cytosol] + RAB1:GTP:coatomer:p24 dimers:SEC22B:cargo [transport vesicle] → RAB1:GTP:coatomer:p24 dimers:SEC22B:kinesins:microtubules [transport vesicle]
Where:
  Kinesins:microtubule = complex of Kinesins, Microtubule
  Kinesins = any of Kinesin-1, Kinesin-2, Kinesin-3 dimers, Chromokinesin dimers, Kinesin-5 homotetramer, Centralspindlin, KIF18A dimer, CENP-E dimer, KIF26A, KIF15 dimer, Kinesin-13 dimers, KIF1C, KIF1A, KIF26B, KIF12, KIF13B, KIF16B, KIF18B, KIF19, KIF1B, KIF20B, KIF21A, KIF21B, KIF25, KIF27, KIF28P, KIF6, KIFC2, KIF9 dimer, Kinesin-14
  Kinesin-1 = complex of 2 Kinesin-1 heavy chain, 2 KLC1,KLC2,KLC3,KLC4
  Kinesin-1 heavy chain = any of KIF5A, KIF5B
  KLC1,KLC2,KLC3,KLC4 = any of KLC1, KLC2, KLC3, KLC4
  Kinesin-2 = complex of KIF3A, KIF3A partners, KIFAP3
  KIF3A partners = any of KIF3B, KIF3C
  Kinesin-3 dimers = any of KIF3A dimer, KIF3B dimer, KIF5B dimer, KIF5C dimer
  KIF3A dimer = complex of 2 KIF3A
  KIF3B dimer = complex of 2 KIF3B
  KIF5B dimer = complex of 2 KIF5B(1-?)
  KIF5C dimer = complex of 2 KIF5C(?-?)
  Chromokinesin dimers = any of Kinesin-10, Kinesin-4 homodimers
  Kinesin-10 = complex of 2 KIF22
  Kinesin-4 homodimers = any of KIF4A homodimer, KIF4B homodimer
  KIF4A homodimer = complex of 2 KIF4A
  KIF4B homodimer = complex of 2 KIF4B
  Kinesin-5 homotetramer = complex of 4 KIF11
  Centralspindlin = complex of 2 Kinesin-6, 2 RACGAP1
  Kinesin-6 = any of KIF23, KIF20A
  KIF18A dimer = complex of 2 KIF18A
  CENP-E dimer = complex of 2 CENPE
  KIF15 dimer = complex of 2 KIF15
  Kinesin-13 dimers = any of KIF2A dimer, KIF2B dimer, MCAK dimer
  KIF2A dimer = complex of 2 Kif2a
  KIF2B dimer = complex of 2 Kif2B
  MCAK dimer = complex of 2 KIF2C
  KIF9 dimer = complex of 2 KIF9
  Kinesin-14 = complex of 2 KIFC1
  Microtubule = complex of 13 Microtubule protofilament
  RAB1:GTP:coatomer:p24 dimers:SEC22B:kinesins:microtubules = complex of Kinesins:microtubule, RAB1:GTP:coatomer:p24 dimers:SEC22B:cargo
PMID: 7844144, 17113389, 20136777
Followed by: step 8

8. Retrograde vesicle is tethered at the ER by the NRZ complex and t-SNAREs
Retrograde COPI vesicles destined for fusion with the ER are tethered to the ER membrane by interactions with the ER t-SNARE proteins and with the CATCHR ('complexes associated with tethering containing helical rods') complex NRZ (reviewed in Szul and Sztul, 2011; Tagaya et al, 2014). The trimeric NRZ complex, known as Dsl in yeast, is composed of NBAS, RINT1 and ZW10 and is recruited to the ER through association with the ER t-SNAREs USE1L, STX18 and BNIP1 (Hirose et al, 2004; Aoki et al, 2004; Nakajima et al, 2004; Arasaki et al, 2006; Ren et al, 2009; Civril et al, 2010; reviewed in Tagaya et al, 2014). Evidence in yeast suggests components of the Dsl complex also interact with the coatomer coat; these interactions contribute to vesicle fusion both by aiding in the recruitment of the vesicle to the ER membrane and also to the depolymerization of coatomer and thus vesicle uncoating Interactions (Andag et al, 2001; Andag et al, 2003; Reilly et al, 2001; Hsia and Hoelz, 2010; Meiringer et al, 2011; Zink et al, 2009). Note that although this pathway shows COPI vesicles from the Golgi being 'received' exclusively at the ER, vesicles are also tethered and fused at the ERGIC. The SNAREs and tethering complexes that mediate this fusion are not identified.
Reaction: ER t-SNAREs [endoplasmic reticulum membrane] + NRZ complex [cytosol] + RAB1:GTP:coatomer:p24 dimers:SEC22B:kinesins:microtubules [transport vesicle] → RAB1:GTP:coatomer:p24 dimers:SEC22B:cargo:NBAS:RINT1:ZW10:STX18:USE1L:BNIP1 [endoplasmic reticulum membrane] + Kinesins:microtubule [cytosol]
Where:
  ER t-SNAREs = complex of BNIP1, USE1, STX18
  NRZ complex = complex of NBAS, RINT1, ZW10
  RAB1:GTP:coatomer:p24 dimers:SEC22B:cargo:NBAS:RINT1:ZW10:STX18:USE1L:BNIP1 = complex of ER t-SNAREs, Golgi-to-ER cargo, SEC22B, p24 dimers, NRZ complex, RAB1:GTP, coatomer
PMID: 20534429, 16571679, 15272311, 14504276, 15029241, 11739780, 19758564, 20005805, 19369418, 11493604, 22013193, 25364732, 20462495, 21550981
Followed by: step 9

9. COPI vesicle uncoating at the ER
While the details of COPI vesicle uncoating are not fully established, interactions between components of the NRZ tethering complex and coatomer may contribute to coat depolymerization and release (Zink et al, 2009; Ren et al, 2009; Tripathi et al, 2009; reviewed in Barlowe and Fink, 2013).
Reaction: RAB1:GTP:coatomer:p24 dimers:SEC22B:cargo:NBAS:RINT1:ZW10:STX18:USE1L:BNIP1 [endoplasmic reticulum membrane] → RAB1:GDP [cytosol] + Golgi-to-ER cargo [endoplasmic reticulum membrane] + p24 dimers [endoplasmic reticulum membrane] + SEC22B:STX18:USE1L:BNIP1 [endoplasmic reticulum membrane] + coatomer [cytosol]
Where:
  RAB1:GDP = complex of RAB1, GDP
  SEC22B:STX18:USE1L:BNIP1 = complex of ER t-SNAREs, SEC22B
PMID: 19151722, 19758564, 20005805, 23396477
Followed by: step 10

10. NSF and SNAPs bind cis-SNARE at the ER membrane
After membrane fusion, the 4-membered cis-SNARE complex is dissociated in an ATP-dependent manner by SNAP and NSF (Mayer et al, 1996; Sollner et al, 1993; reviewed in Jahn and Scheller, 2006; Sudhof and Rothman, 2009).
Reaction: NSF hexamer [cytosol] + 3 SNAPs [cytosol] + SEC22B:STX18:USE1L:BNIP1 [endoplasmic reticulum membrane] → SEC22B:STX18:USE1:BNIP1L:3xSNAPs:NSF hexamer [endoplasmic reticulum membrane]
Where:
  NSF hexamer = complex of 6 NSF
  SNAPs = any of NAPA, NAPB, NAPG
  SEC22B:STX18:USE1:BNIP1L:3xSNAPs:NSF hexamer = complex of ER t-SNAREs, NSF hexamer, SEC22B, 3 SNAPs
PMID: 16912714, 8620540, 8221884, 19164740
Followed by: step 11

11. NSF ATPase activity dissociates cis-SNARE at the ER
NSF-dependent hydrolysis of ATP is required to disassociate the cis-SNARE complex, releasing the SNAREs for further rounds of membrane fusion (Mayer et al, 1996; Muller et al, 1999; Muller et al, 2002; Otto et al, 1997; Whiteheart et al, 2004; Yu et al, 1999; Zhao et al, 2012; Shah et al, 2015; reviewed in Sudhof and Rothman, 2009).
Reaction: SEC22B:STX18:USE1:BNIP1L:3xSNAPs:NSF hexamer [endoplasmic reticulum membrane] + ATP [cytosol] → NSF hexamer [cytosol] + BNIP1 [endoplasmic reticulum membrane] + SEC22B [endoplasmic reticulum membrane] + USE1 [endoplasmic reticulum membrane] + 3 SNAPs [cytosol] + Pi [cytosol] + STX18 [endoplasmic reticulum membrane]
Enzyme or catalyst: SEC22B:STX18:USE1:BNIP1L:3xSNAPs:NSF hexamer [endoplasmic reticulum membrane], ATP hydrolysis activity (active unit: NSF hexamer) (EC 3.6.1.3)
PMID: 8620540, 21689688, 25492864, 9177194, 10559959, 15037235, 10445031, 19164740, 12070132

Participating genes (83): ARCN1, ARF1, ARF3, ARF4, ARF5, ARFGAP1, ARFGAP2, ARFGAP3, BNIP1, CENPE, COPA, COPB1, COPB2, COPE, COPG1, COPG2, COPZ1, COPZ2, GBF1, KDELR1, KDELR2, KDELR3, KIF11, KIF12, KIF13B, KIF15, KIF16B, KIF18A, KIF18B, KIF19, KIF1A, KIF1B, KIF1C, KIF20A, KIF20B, KIF21A, KIF21B, KIF22, KIF23, KIF25, KIF26A, KIF26B, KIF27, KIF28P, KIF2A, KIF2B, KIF2C, KIF3A, KIF3B, KIF3C, KIF4A, KIF4B, KIF5A, KIF5B, KIF5C, KIF6, KIF9, KIFAP3, KIFC1, KIFC2, KLC1, KLC2, KLC3, KLC4, NAPA, NAPB, NAPG, NBAS, NSF, RAB1A, RAB1B, RACGAP1, RINT1, SEC22B, STX18, SURF4, TMED10, TMED2, TMED3, TMED7, TMED9, USE1, ZW10